Slc22a17 (MGI:MGI:1926225)
GO-CAM causal activity model. Organism: Mus musculus.

Other statements:
- Slc22a17 (located in plasma membrane) [sequence orthology: GO_REF:0000008]